Resistance against toxins/ antibiotics/ based on similarity

Organism: Bacillus subtilis 168
Source: SubtiWiki functional category

Genes and their functions:
- bcrC (BSU_36530): cell wall synthesis, resistance to bacitracin and oxidative stress
   product: undecaprenyl pyrophosphate phosphatase
   EC: 3.6.1.27
   reaction: undecaprenyl pyrophosphate - undecaprenyl phosphate; di-trans,octa-cis-undecaprenyl diphosphate + H2O => di-trans,octa-cis-undecaprenyl phosphate + H+ + phosphate (according to UniProt)
   effectors: inhibited by heptaprenyl pyrophosphate which accumulates in a ytpB mutant [PMID 24806199]
   localization: cell membrane (according to Swiss-Prot)
- ybfO (BSU_02310): unknown
   localization: extracellular (signal peptide) [PMID 18957862]
- ycbJ (BSU_02520): unknown
- yceJ (BSU_02960): unknown
   localization: cell membrane (according to UniProt)
- ydeR (BSU_05310): unknown
   localization: cell membrane (according to UniProt)
- ydfJ (BSU_05430): resistance to the membrane-acting antibiotic rhodomyrtone
   product: phospholipid efflux pump
   reaction: export of phosphatidylglycerol-containing phospholipids
   localization: cell membrane (according to UniProt)
- ydgK (BSU_05680): unknown
   localization: cell membrane (according to UniProt)
- ydhE (BSU_05720): unknown
- yfhI (BSU_08540): unknown
   localization: cell membrane (according to UniProt)
- yfiS (BSU_08380): unknown
   localization: cell membrane (according to UniProt)
- yfiU (BSU_08400): unknown
   localization: cell membrane (according to UniProt)
- yfkF (BSU_07910): unknown
   localization: cell membrane (according to UniProt)
- yfkL (BSU_07860): unknown
   localization: membrane (according to UniProt)
- yfmI (BSU_07460): unknown
   localization: cell membrane (according to UniProt)
- yfmO (BSU_07400): unknown
   localization: cell membrane (according to UniProt)
- yfmP (BSU_07390): regulation of the yfmP-yfmO operon
   product: transcription repressor (MerR family)
- yfnC (BSU_07320): unknown
   localization: cell membrane (according to UniProt)
- yhjO (BSU_10580): unknown
   localization: cell membrane (according to UniProt)
- yitG (BSU_10980): unknown
   localization: cell membrane (according to UniProt)
- yitZ (BSU_11180): unknown
   localization: cell membrane (according to UniProt)
- yjbB (BSU_11480): unknown
   localization: cell membrane (according to UniProt)
- yjiC (BSU_12220): synthesis of bacillaene
   product: UDP-dependent macrolide glycosyltransferase
- ykuC (BSU_14030): unknown
   localization: cell membrane (according to UniProt)
- yojI (BSU_19440): unknown
   product: putative multidrug exporter
   localization: cell membrane (according to UniProt)
- yojK (BSU_19420): unknown
- yokD (BSU_21630): unknown
- ypnP (BSU_21710): unknown
   product: putative damage inducible, Na+ driven multidrug efflux pump
   localization: cell membrane (according to UniProt)
- yqjV (BSU_23730): unknown
   localization: cell membrane (according to UniProt)
- ytbD (BSU_29040): unknown
   localization: cell membrane (according to UniProt)
- yttB (BSU_30350): unknown
   localization: cell membrane (according to UniProt)
- yubD (BSU_31130): unknown
   localization: cell membrane (according to UniProt)
- yuxJ (BSU_31480): unknown
   localization: cell membrane (according to UniProt)
- yvaE (BSU_33570): unknown
   product: subunit of unidentified multidrug transporter
   localization: cell membrane (according to UniProt)
- yvkA (BSU_35210): unknown
   localization: cell membrane (according to UniProt)
- yvmA (BSU_35090): biosynthesis of the extracellular iron chelator pulcherrimin
   product: pulcherriminic acid exporter
   reaction: export of pulcherriminic acid [PMID 37468524]
   localization: cell membrane (according to UniProt)
- yvqJ (BSU_33140): unknown
   localization: cell membrane (according to UniProt)
- ywfA (BSU_37750): unknown
   localization: cell membrane (according to UniProt)
- ywnH (BSU_36560): unknown
   product: phosphinothricin acetyltransferase
   EC: 2.3.1.183
   reaction: acetyl-CoA + phosphinothricin => CoA + H+ + N-acetylphosphinothricin (according to UniProt)
- ywoG (BSU_36450): unknown
   localization: cell membrane (according to UniProt)
- yxaM (BSU_39930): unknown
   localization: cell membrane (according to UniProt)
- yxlH (BSU_38640): unknown
   localization: cell membrane (according to UniProt)
- yybF (BSU_40660): unknown
   localization: cell membrane (according to UniProt)

Parent categories: Lifestyles > Coping with stress
